Enzyme: EEF1A1
Organism: Homo sapiens
Modification: phosphorylation
Protein name: Elongation factor 1-alpha 1

Substrates and sites (the sources may list a subunit or partner of the modifying enzyme):
- AKT1: Thr450 [HPRD, PhosphoSite, SIGNOR, phosphoELM; PMID 18566586]; Ser473 [REACH, SIGNOR, Sparser; PMID 15718470, 19844585, 21157483, 21592956, 22272775, 31931659, 33633735]
- AMOTL2: Ser759 [PhosphoSite, SIGNOR; PMID 25998128]
- ELP1: Ser1174 [SIGNOR; PMID 29925953]
- FBXW8: Ser85 [SIGNOR; PMID 23142081]
- PRKCE: Thr710 [PhosphoSite, SIGNOR; PMID 21806543]
- RRM1: Ser631 [PhosphoSite, SIGNOR; PMID 34126361]
- SGK1: Ser422 [REACH, SIGNOR, Sparser; PMID 20832730, 21204013, 18925875]
- SLC7A11: Ser26 [PhosphoSite, REACH, SIGNOR, Sparser; PMID 33401748, 28648777]
- YAP1: Ser436 [PhosphoSite, SIGNOR; PMID 34343821]